5-(3-methoxyphenyl)-3-(5-methyl-1,2,4-oxadiazol-3-yl)-2-oxo-1,2-dihydro-1,6-naphthyridine
Canis lupus familiaris, Comparative Toxicogenomics Database, MeSH C483032

Interactions in context:
- CYP1A2 protein mutant form results in decreased metabolism of 5-(3-methoxyphenyl)-3-(5-methyl-1,2,4-oxadiazol-3-yl)-2-oxo-1,2-dihydro-1,6-naphthyridine (PMID 15564884)
- CYP1A2 protein results in increased hydroxylation of 5-(3-methoxyphenyl)-3-(5-methyl-1,2,4-oxadiazol-3-yl)-2-oxo-1,2-dihydro-1,6-naphthyridine (PMID 15564884)
